COX11: pathway-derived functional interactions
Reactome functional interaction network. Organism: Homo sapiens.

- COX11 acts on [catalysis, same complex] COA3.
- COX11 acts on [catalysis] CMC1, COA1, COX14, COX17, COX20, COX4I1, COX4I2, COX5A, COX6C, COX7B, COX7C, COX8A, COX8C, MT-CO1, MT-CO2, SMIM20, SURF1, TIMM21, TMEM177.
- COX11 is functionally linked, without direction, to [same complex] COA5, COQ10A, COQ10B, COX15, COX16, COX19, SCO1, SCO2.